DGKQ (diacylglycerol kinase, theta 110kDa)
Signalling relations curated in SPIKE. Organism: Homo sapiens.

- Interacts with: ACO2 (IP) [PMID 16713569]